RHEA:81299: dihydroprecondylocarpine acetate = dihydroprecondylocarpine acetate (enamine form)

Left side:
- dihydroprecondylocarpine acetate: CHEBI:142770; formula C23H29N2O4, charge 1; SMILES CCC1C=[N+]2CCc3c([nH]c4ccccc34)[C@@](COC(C)=O)(C(=O)OC)[C@H]1CC2
Right side:
- dihydroprecondylocarpine acetate (enamine form): CHEBI:230485; formula C23H29N2O4, charge 1; SMILES CCC1=C[NH+]2CCc3c([nH]c4ccccc34)[C@@](COC(C)=O)(C(=O)OC)[C@H]1CC2
Reaction SMILES (left to right): [H][C@]12CC[N+](=CC1CC)CC/C1=C(\NC3=C1C=CC=C3)[C@@]2(COC(C)=O)C(=O)OC>>[H][C@]12CC[NH+](C=C1CC)CC/C1=C(\NC3=C1C=CC=C3)[C@@]2(COC(C)=O)C(=O)OC
Status: approved, chemically balanced.
Cross-references: MetaCyc RXN-19977
Comment: This reaction can occur spontaneously

Literature: PMID:29724909, PMID:32066966, PMID:38319969
